DL-CARNITINE (cpd26883) in ModelSEED biochemistry

formula C7H15NO3, charge 0, mass 161.0; SMILES C[N+](C)(C)CC(O)CC(=O)[O-]; InChIKey PHIQHXFUZVPYII-UHFFFAOYSA-N

MetaCyc DL-CARNITINE

Consumed in:
- O2 + H+ + DL-CARNITINE + NADH-P-OR-NOP <=> H2O + (CH3)3N + D,L-malic semialdehyde + NAD-P-OR-NOP (rxn24122)
- NADPH + O2 + H+ + DL-CARNITINE => H2O + NADP + (CH3)3N + D,L-malic semialdehyde (rxn38848)
- NADH + O2 + H+ + DL-CARNITINE => H2O + NAD + (CH3)3N + D,L-malic semialdehyde (rxn38849)